Organism: Homo sapiens
Source: Phospho.ELM

Substrates and sites (3):
- CAMK1 (calcium/calmodulin dependent protein kinase I): T177 KMEDPGSVLSTACGTPGYVAP; PMID 7641687, 8253780
- KRT18 (keratin 18): S53 GSRISVSRSTSFRGGMGSGGL; PMID 7523419
- CAMK4 (calcium/calmodulin dependent protein kinase IV): T200 KIVEHQVLMKTVCGTPGYCAP; PMID 15143065, 8702940

Kinase or kinase group: CaM-KI alpha
